Organism: Homo sapiens (Human)

Member: Alpha-methylacyl-CoA racemase, gene AMACR, UniProt Q9UHK6, EC 5.1.99.4
  a (2S)-2-methylacyl-CoA <=> a (2R)-2-methylacyl-CoA [RHEA:12657] PMID:7649182, PMID:11893780
  (25R)-3alpha,7alpha,12alpha-trihydroxy-5beta-cholestan-26-oyl-CoA <=> (25S)-3alpha,7alpha,12alpha-trihydroxy-5beta-cholestan-26-oyl-CoA [RHEA:40455] PMID:10655068
  (2R,6)-dimethylheptanoyl-CoA => (2S,6)-dimethylheptanoyl-CoA [RHEA:46732] PMID:11060359
  (2R)-pristanoyl-CoA => (2S)-pristanoyl-CoA [RHEA:40447] PMID:7649182, PMID:11893780
  Location: Peroxisome. Mitochondrion
  Function: Catalyzes the interconversion of (R)- and (S)-stereoisomers of alpha-methyl-branched-chain fatty acyl-CoA esters (PubMed:10655068, PubMed:11060359, PubMed:11893780, PubMed:7649182). Acts only on coenzyme A thioesters, not on free fatty acids, and accepts as substrates a wide range of alpha-methylacyl-CoAs, including pristanoyl-CoA, trihydroxycoprostanoyl-CoA (an intermediate in bile acid synthesis), and arylpropionic acids like the anti-inflammatory drug ibuprofen (2-(4-isobutylphenyl)propionic acid) but neither 3-methyl-branched nor linear-chain acyl-CoAs (PubMed:10655068, PubMed:11060359, PubMed:7649182).
Member: Sterol 26-hydroxylase, mitochondrial, gene CYP27A1, UniProt Q02318, EC 1.14.15.15
  5beta-cholestane-3alpha,7alpha,12alpha-triol + 6 reduced [adrenodoxin] + 3 O2 + 5 H(+) => (25R)-3alpha,7alpha,12alpha-trihydroxy-5beta-cholestan-26-oate + 6 oxidized [adrenodoxin] + 4 H2O [RHEA:34631] PMID:11412116, PMID:1708392, PMID:2019602, PMID:9186905, PMID:9790667, PMID:7915755
  cholestanol + 2 reduced [adrenodoxin] + O2 + 2 H(+) => (25R)-26-hydroxycholestanol + 2 oxidized [adrenodoxin] + H2O [RHEA:53812] PMID:28190002
  (25R)-3beta-hydroxycholest-5-en-7-one-26-al + 2 reduced [adrenodoxin] + O2 + H(+) => (25R)-3beta-hydroxycholest-5-en-7-one-26-oate + 2 oxidized [adrenodoxin] + H2O [RHEA:47380] PMID:21411718
  (25R)-3beta,26-dihydroxycholest-5-en-7-one + 2 reduced [adrenodoxin] + O2 + 2 H(+) => (25R)-3beta-hydroxycholest-5-en-7-one-26-al + 2 oxidized [adrenodoxin] + 2 H2O [RHEA:47376] PMID:21411718
  7-oxocholesterol + 2 reduced [adrenodoxin] + O2 + 2 H(+) => (25R)-3beta,26-dihydroxycholest-5-en-7-one + 2 oxidized [adrenodoxin] + H2O [RHEA:47344] PMID:21411718
  calciol + 2 reduced [adrenodoxin] + O2 + 2 H(+) => calcidiol + 2 oxidized [adrenodoxin] + H2O [RHEA:46588] PMID:15465040
  (25R)-5beta-cholestane-3alpha,7alpha,12alpha,26-tetrol + 2 reduced [adrenodoxin] + O2 + 2 H(+) => (25R)-3alpha,7alpha,12alpha-trihydroxy-5beta-cholestan-26-al + 2 oxidized [adrenodoxin] + 2 H2O [RHEA:40231] PMID:11412116, PMID:1708392, PMID:7915755
  2 reduced [adrenodoxin] + cholesterol + O2 + 2 H(+) => (25R)-cholest-5-ene-3beta,26-diol + 2 oxidized [adrenodoxin] + H2O [RHEA:46400] PMID:12077124, PMID:21411718, PMID:9660774
  (25R)-3beta,4beta-dihydroxycholest-5-en-26-al + 2 reduced [adrenodoxin] + O2 + H(+) => (25R)-3beta,4beta-dihydroxycholest-5-en-26-oate + 2 oxidized [adrenodoxin] + H2O [RHEA:46436] PMID:12077124
  (25R)-4beta,26-dihydroxycholesterol + 2 reduced [adrenodoxin] + O2 + 2 H(+) => (25R)-3beta,4beta-dihydroxycholest-5-en-26-al + 2 oxidized [adrenodoxin] + 2 H2O [RHEA:46432] PMID:12077124
  4beta-hydroxycholesterol + 2 reduced [adrenodoxin] + O2 + 2 H(+) => (25R)-4beta,26-dihydroxycholesterol + 2 oxidized [adrenodoxin] + H2O [RHEA:46428] PMID:12077124
  (25R)-3beta-hydroxy-5-cholesten-26-al + 2 reduced [adrenodoxin] + O2 + H(+) => (25R)-3beta-hydroxy-5-cholestenoate + 2 oxidized [adrenodoxin] + H2O [RHEA:45236] PMID:12077124, PMID:9660774
  (25R)-cholest-5-ene-3beta,26-diol + 2 reduced [adrenodoxin] + O2 + 2 H(+) => (25R)-3beta-hydroxy-5-cholesten-26-al + 2 oxidized [adrenodoxin] + 2 H2O [RHEA:46092] PMID:12077124, PMID:9660774
  (25R)-3alpha,7alpha,12alpha-trihydroxy-5beta-cholestan-26-al + 2 reduced [adrenodoxin] + O2 + H(+) => (25R)-3alpha,7alpha,12alpha-trihydroxy-5beta-cholestan-26-oate + 2 oxidized [adrenodoxin] + H2O [RHEA:34627] PMID:11412116, PMID:1708392, PMID:7915755
  5beta-cholestane-3alpha,7alpha,12alpha-triol + 2 reduced [adrenodoxin] + O2 + 2 H(+) => (25R)-5beta-cholestane-3alpha,7alpha,12alpha,26-tetrol + 2 oxidized [adrenodoxin] + H2O [RHEA:14373] PMID:11412116, PMID:1708392, PMID:7915755
  Cofactors: heme
  Location: Mitochondrion inner membrane; Peripheral membrane protein
  Evidence for the pathway: curator inference (PMID:11412116)
Member: 24-hydroxycholesterol 7-alpha-hydroxylase, gene CYP39A1, UniProt Q9NYL5, EC 1.14.14.26
  (24S)-hydroxycholesterol + reduced [NADPH--hemoprotein reductase] + O2 => (24S)-7alpha-dihydroxycholesterol + oxidized [NADPH--hemoprotein reductase] + H2O + H(+) [RHEA:46124] PMID:25201972
  Cofactors: heme
  Location: Endoplasmic reticulum membrane; Multi-pass membrane protein. Microsome membrane; Multi-pass membrane protein
  Function: A cytochrome P450 monooxygenase involved in neural cholesterol clearance through bile acid synthesis (PubMed:10748047, PubMed:25201972). Catalyzes 7-alpha hydroxylation of (24S)-hydroxycholesterol, a neural oxysterol that is metabolized to bile acids in the liver (PubMed:10748047, PubMed:25201972). Mechanistically, uses molecular oxygen inserting one oxygen atom into a substrate, and reducing the second into a water molecule, with two electrons provided by NADPH via cytochrome P450 reductase (CPR; NADPH-ferrihemoprotein reductase) (PubMed:10748047, PubMed:25201972).
  Evidence for the pathway: curator inference (PMID:25201972)
Member: Cytochrome P450 7A1, gene CYP7A1, UniProt P22680, EC 1.14.14.26, 1.14.14.23
  cholesterol + reduced [NADPH--hemoprotein reductase] + O2 => 7alpha-hydroxycholesterol + oxidized [NADPH--hemoprotein reductase] + H2O + H(+) [RHEA:21812] PMID:11013305, PMID:12077124, PMID:2384150
  4beta-hydroxycholesterol + reduced [NADPH--hemoprotein reductase] + O2 => 4beta,7alpha-dihydroxycholesterol + oxidized [NADPH--hemoprotein reductase] + H2O + H(+) [RHEA:46120] PMID:12077124
  lathosterol + reduced [NADPH--hemoprotein reductase] + O2 => 7alpha,8alpha-epoxy-5alpha-cholestan-3beta-ol + oxidized [NADPH--hemoprotein reductase] + H2O + H(+) [RHEA:53256] PMID:21813643
  lathosterol + reduced [NADPH--hemoprotein reductase] + O2 => 5alpha-cholestan-7-oxo-3beta-ol + oxidized [NADPH--hemoprotein reductase] + H2O + H(+) [RHEA:53252] PMID:21813643
  7-dehydrocholesterol + reduced [NADPH--hemoprotein reductase] + O2 => 7-oxocholesterol + oxidized [NADPH--hemoprotein reductase] + H2O + H(+) [RHEA:53248] PMID:21813643
  (24S)-hydroxycholesterol + reduced [NADPH--hemoprotein reductase] + O2 => (24S)-7alpha-dihydroxycholesterol + oxidized [NADPH--hemoprotein reductase] + H2O + H(+) [RHEA:46124] PMID:11013305
  (24R)-hydroxycholesterol + reduced [NADPH--hemoprotein reductase] + O2 => (24R)-7alpha-dihydroxycholesterol + oxidized [NADPH--hemoprotein reductase] + H2O + H(+) [RHEA:16093] PMID:11013305
  Cofactors: heme
  Location: Endoplasmic reticulum membrane; Single-pass membrane protein. Microsome membrane; Single-pass membrane protein
  Function: A cytochrome P450 monooxygenase involved in the metabolism of endogenous cholesterol and its oxygenated derivatives (oxysterols) (PubMed:11013305, PubMed:12077124, PubMed:19965590, PubMed:21813643, PubMed:2384150). Mechanistically, uses molecular oxygen inserting one oxygen atom into a substrate, and reducing the second into a water molecule, with two electrons provided by NADPH via cytochrome P450 reductase (CPR; NADPH-ferrihemoprotein reductase) (PubMed:11013305, PubMed:12077124, PubMed:19965590, PubMed:21813643, PubMed:2384150). Functions as a critical regulatory enzyme of bile acid biosynthesis and cholesterol homeostasis. Catalyzes the hydroxylation of carbon hydrogen bond at 7-alpha position of cholesterol, a rate-limiting step in cholesterol catabolism and bile acid biosynthesis (PubMed:12077124, PubMed:19965590, PubMed:2384150). 7-alpha hydroxylates several oxysterols, including 4beta-hydroxycholesterol and 24-hydroxycholesterol (PubMed:11013305, PubMed:12077124). Catalyzes the oxidation of the 7,8 double bond of 7-dehydrocholesterol and lathosterol with direct and predominant formation of the 7-keto derivatives (PubMed:21813643).
  Evidence for the pathway: curator inference (PMID:11013305, PMID:12077124, PMID:2384150)
Member: Cytochrome P450 7B1, gene CYP7B1, UniProt O75881, EC 1.14.14.26, 1.14.14.29
  25-hydroxycholesterol + reduced [NADPH--hemoprotein reductase] + O2 => 7alpha,25-dihydroxycholesterol + oxidized [NADPH--hemoprotein reductase] + H2O + H(+) [RHEA:24308] PMID:10588945, PMID:9802883
  (25R)-cholest-5-ene-3beta,26-diol + reduced [NADPH--hemoprotein reductase] + O2 => (25R)-cholest-5-en-3beta,7alpha,26-triol + oxidized [NADPH--hemoprotein reductase] + H2O + H(+) [RHEA:19041] PMID:10588945
  (24S)-hydroxycholesterol + reduced [NADPH--hemoprotein reductase] + O2 => (24S)-7alpha-dihydroxycholesterol + oxidized [NADPH--hemoprotein reductase] + H2O + H(+) [RHEA:46124]
  (24S)-25-epoxycholesterol + reduced [NADPH--hemoprotein reductase] + O2 => (24S,25)-epoxy-7alpha-hydroxycholesterol + oxidized [NADPH--hemoprotein reductase] + H2O + H(+) [RHEA:46464]
  (22R)-hydroxycholesterol + reduced [NADPH--hemoprotein reductase] + O2 => (22R,7alpha)-dihydroxycholesterol + oxidized [NADPH--hemoprotein reductase] + H2O + H(+) [RHEA:46460]
  androst-5-en-3beta,17beta-diol + reduced [NADPH--hemoprotein reductase] + O2 => androst-5-en-3beta,7alpha,17beta-triol + oxidized [NADPH--hemoprotein reductase] + H2O + H(+) [RHEA:46204] PMID:24491228
  5alpha-androstane-3beta,17beta-diol + reduced [NADPH--hemoprotein reductase] + O2 => 5alpha-androstane-3beta,6alpha,17beta-triol + oxidized [NADPH--hemoprotein reductase] + H2O + H(+) [RHEA:46200] PMID:24491228
  3beta-hydroxyandrost-5-en-17-one + reduced [NADPH--hemoprotein reductase] + O2 => 3beta,7alpha-dihydroxyandrost-5-en-17-one + oxidized [NADPH--hemoprotein reductase] + H2O + H(+) [RHEA:46192] PMID:24491228
  3beta-hydroxy-5alpha-androstan-17-one + reduced [NADPH--hemoprotein reductase] + O2 => 3beta,7alpha-dihydroxy-5alpha-androstan-17-one + oxidized [NADPH--hemoprotein reductase] + H2O + H(+) [RHEA:43896] PMID:24491228
  pregnenolone + reduced [NADPH--hemoprotein reductase] + O2 => 7alpha-hydroxypregnenolone + oxidized [NADPH--hemoprotein reductase] + H2O + H(+) [RHEA:46196] PMID:24491228
  Cofactors: heme
  Regulation: Inhibited by drugs voriconazole and metyrapone.
  Location: Endoplasmic reticulum membrane; Multi-pass membrane protein. Microsome membrane; Multi-pass membrane protein
  Function: A cytochrome P450 monooxygenase involved in the metabolism of endogenous oxysterols and steroid hormones, including neurosteroids (PubMed:10588945, PubMed:24491228). Mechanistically, uses molecular oxygen inserting one oxygen atom into a substrate, and reducing the second into a water molecule, with two electrons provided by NADPH via cytochrome P450 reductase (CPR; NADPH-ferrihemoprotein reductase) (PubMed:10588945, PubMed:24491228). Catalyzes the hydroxylation of carbon hydrogen bonds of steroids with a preference for 7-alpha position (PubMed:10588945, PubMed:24491228). Usually metabolizes steroids carrying a hydroxy group at position 3, functioning as a 3-hydroxy steroid 7-alpha hydroxylase (PubMed:24491228). Hydroxylates oxysterols, including 25-hydroxycholesterol and (25R)-cholest-5-ene-3beta,26-diol toward 7-alpha hydroxy derivatives, which may be transported to the liver and converted to bile acids (PubMed:10588945, PubMed:9802883). Via its product 7-alpha,25-dihydroxycholesterol, a ligand for the chemotactic G protein-coupled receptor GPR183/EBI2, regulates B cell migration in germinal centers of lymphoid organs, thus guiding efficient maturation of plasma B cells and overall antigen-specific humoral immune response (By similarity). 7-alpha hydroxylates neurosteroids, including 3beta-hydroxyandrost-5-en-17-one (dehydroepiandrosterone) and pregnenolone, both involved in hippocampus-associated memory and learning (PubMed:24491228). Metabolizes androstanoids toward 6- or 7-alpha hydroxy derivatives (PubMed:24491228).
  Evidence for the pathway: experimental (PMID:10588945, PMID:9802883)
Member: 7-alpha-hydroxycholest-4-en-3-one 12-alpha-hydroxylase, gene CYP8B1, UniProt Q9UNU6, EC 1.14.14.139
  7alpha-hydroxycholest-4-en-3-one + reduced [NADPH--hemoprotein reductase] + O2 => 7alpha,12alpha-dihydroxycholest-4-en-3-one + oxidized [NADPH--hemoprotein reductase] + H2O + H(+) [RHEA:46752] PMID:10051404, PMID:39214664
  5beta-cholestane-3alpha,7alpha-diol + reduced [NADPH--hemoprotein reductase] + O2 => 5beta-cholestane-3alpha,7alpha,12alpha-triol + oxidized [NADPH--hemoprotein reductase] + H2O + H(+) [RHEA:15261]
  (25R)-3alpha,7alpha-dihydroxy-5beta-cholestan-26-oate + reduced [NADPH--hemoprotein reductase] + O2 => (25R)-3alpha,7alpha,12alpha-trihydroxy-5beta-cholestan-26-oate + oxidized [NADPH--hemoprotein reductase] + H2O + H(+) [RHEA:82331] PMID:39214664
  chenodeoxycholate + reduced [NADPH--hemoprotein reductase] + O2 => cholate + oxidized [NADPH--hemoprotein reductase] + H2O + H(+) [RHEA:65700] PMID:30465713
  Cofactors: heme
  Location: Endoplasmic reticulum membrane; Single-pass membrane protein. Microsome membrane; Single-pass membrane protein
  Function: Sterol 12-alpha-hydroxylase involved in primary bile acid biosynthesis by catalyzing the 12alpha-hydroxylation of key intermediates including 7alpha-hydroxycholest-4-en-3-one, 3alpha,7alpha-dihydroxy-5beta-cholestan-26-oate and chenodeoxycholate along the classic pathway (PubMed:10051404, PubMed:30465713, PubMed:39214664). May also hydroxylate 5beta-cholestane-3alpha,7alpha-diol (By similarity). Functions as a monooxygenase, inserting one atom of molecular oxygen into substrates while reducing the second to water, using electrons supplied by NADPH via cytochrome P450 reductase (CPR) (By similarity). Controls biliary balance of cholic acid and chenodeoxycholic acid, thereby regulating intestinal absorption of dietary lipids (By similarity).
  Evidence for the pathway: by similarity
Member: 3-hydroxyacyl-CoA dehydrogenase type-2, gene HSD17B10, UniProt Q99714, EC 1.1.1.35, 1.1.1.62, 1.1.1.239, 1.1.1.178, 1.1.1.53, 1.1.1.159
  a (3S)-3-hydroxyacyl-CoA + NAD(+) <=> a 3-oxoacyl-CoA + NADH + H(+) [RHEA:22432] PMID:10600649, PMID:12917011, PMID:25925575, PMID:26950678, PMID:9553139
  (2S,3S)-3-hydroxy-2-methylbutanoyl-CoA + NAD(+) => 2-methyl-3-oxobutanoyl-CoA + NADH + H(+) [RHEA:13281] PMID:18996107, PMID:19706438, PMID:20077426
  testosterone + NAD(+) => androst-4-ene-3,17-dione + NADH + H(+) [RHEA:14929] PMID:12917011
  17beta-hydroxy-5alpha-androstan-3-one + NADH + H(+) => 5alpha-androstane-3alpha,17beta-diol + NAD(+) [RHEA:42004] PMID:12917011
  17beta-estradiol + NAD(+) => estrone + NADH + H(+) [RHEA:24612] PMID:10600649, PMID:12917011
  cholate + NAD(+) => 3alpha,12alpha-dihydroxy-7-oxo-5beta-cholanate + NADH + H(+) [RHEA:19409] PMID:12917011
  (3S)-3-hydroxybutanoyl-CoA + NAD(+) <=> acetoacetyl-CoA + NADH + H(+) [RHEA:30799] PMID:10600649, PMID:12917011, PMID:9553139, PMID:25925575
  (3S)-hydroxyoctanoyl-CoA + NAD(+) <=> 3-oxooctanoyl-CoA + NADH + H(+) [RHEA:31195] PMID:9553139
  (3S)-hydroxyhexadecanoyl-CoA + NAD(+) <=> 3-oxohexadecanoyl-CoA + NADH + H(+) [RHEA:31159] PMID:9553139
  17beta-hydroxy-5alpha-androstan-3-one + NAD(+) => 5alpha-androstan-3,17-dione + NADH + H(+) [RHEA:41992] PMID:12917011
  5alpha-pregnan-20beta-ol-3-one + NAD(+) => 5alpha-pregnane-3,20-dione + NADH + H(+) [RHEA:42008] PMID:12917011
  3alpha-hydroxy-5alpha-pregnan-20-one + NAD(+) => 5alpha-pregnane-3,20-dione + NADH + H(+) [RHEA:41980] PMID:19706438, PMID:28888424
  cortisone + NAD(+) => 17alpha-hydroxypregn-4-en-3,11,20-trione-21-al + NADH + H(+) [RHEA:42016] PMID:12917011
  11-dehydrocorticosterone + NAD(+) => pregn-4-ene-3,11,20,21-tetraone + NADH + H(+) [RHEA:42020] PMID:12917011
  cortisol + NAD(+) => 11beta,17alpha-dihydroxypregn-4-ene-3,20,21-trione + NADH + H(+) [RHEA:42012] PMID:12917011
  chenodeoxycholate + NAD(+) => 7-oxolithocholate + NADH + H(+) [RHEA:42036] PMID:12917011
  ursodeoxycholate + NAD(+) => 7-oxolithocholate + NADH + H(+) [RHEA:42028] PMID:12917011
  3beta,7beta-dihydroxy-5beta-cholan-24-oate + NAD(+) => 3beta-hydroxy-7-oxo-5beta-cholan-24-oate + NADH + H(+) [RHEA:42024] PMID:12917011
  Regulation: The phospholipase C-like activity toward cardiolipin is inhibited by amyloid-beta peptide.
  Location: Mitochondrion. Mitochondrion matrix, mitochondrion nucleoid
  Evidence for the pathway: experimental (PMID:12917011)

Pathway: bile acid biosynthesis (lipid metabolism) in Homo sapiens (Human).
